Regulator: LHX8 (LIM homeobox 8)
Species: Homo sapiens
Database: CollecTRI2
Regulator class: DNA-binding transcription factor
Content: signed links from curated resources and from text mining of abstracts (ExTRI2); counts in brackets are statements of an increase or a decrease

Activated targets (11):
- BMP4 (bone morphogenetic protein 4): ExTRI2, GEREDB (2 up, 0 down); PMID 12703558
- CHAT (choline O-acetyltransferase): ExTRI2 (3 up, 0 down); PMID 24316404, 22315402, 23150137
- GSC (goosecoid homeobox): ExTRI2, GEREDB (2 up, 0 down); PMID 12703558
- H19 (H19 imprinted maternally expressed transcript): ExTRI2; PMID 33478972
- KIT (KIT proto-oncogene, receptor tyrosine kinase): ExTRI2; PMID 18509161
- KITLG (KIT ligand): ExTRI2; PMID 18509161
- MSX1 (msh homeobox 1): ExTRI2, GEREDB (2 up, 0 down); PMID 12703558
- MSX2 (msh homeobox 2): ExTRI2, GEREDB (2 up, 0 down); PMID 12703558
- NTRK1 (neurotrophic receptor tyrosine kinase 1): ExTRI2; PMID 24265310
- SHH (sonic hedgehog signaling molecule): ExTRI2 (3 up, 0 down); PMID 21658586
- SLC18A3 (solute carrier family 18 member A3): ExTRI2 (2 up, 0 down); PMID 24316404

Repressed targets (8):
- CDKN1C (cyclin dependent kinase inhibitor 1C): ExTRI2 (0 up, 3 down); PMID 26071365
- FOXP1 (forkhead box P1): ExTRI2; PMID 26969076
- FOXP2 (forkhead box P2): ExTRI2; PMID 26969076
- ISL1 (ISL LIM homeobox 1): ExTRI2 (1 up, 1 down); PMID 22315402
- LHX6 (LIM homeobox 6): ExTRI2, GEREDB (2 up, 1 down); PMID 12703558, 22315402
- LIN28A (lin-28 RNA binding posttranscriptional regulator A): ExTRI2 (1 up, 1 down); PMID 26076587
- NKX2-1 (NK2 homeobox 1): ExTRI2; PMID 21658586
- RPS6 (ribosomal protein S6): ExTRI2; PMID 26076587

Targets with no sign in the literature, given a positive sign by the database's default rules (7):
- NOBOX (NOBOX oogenesis homeobox): ExTRI2; PMID 18509161
- GDF9 (growth differentiation factor 9): ExTRI2; PMID 18509161
- BGLAP (bone gamma-carboxyglutamate protein): ExTRI2; PMID 26081866
- POU5F1 (POU class 5 homeobox 1): ExTRI2; PMID 18509161
- KRT18 (keratin 18): ExTRI2; PMID 26123167
- DSPP (dentin sialophosphoprotein): ExTRI2; PMID 26081866
- UCP1 (uncoupling protein 1): ExTRI2; PMID 35874098
